Reaction: UDP + H(+) + alpha-D-galactosyl-(1->3)-N,N'-diacetyl-alpha-D-bacillosaminyl-diphospho-di-trans,octa-cis-undecaprenol = UDP-alpha-D-galactose + N,N'-diacetyl-alpha-D-bacillosaminyl-tri-trans,hepta-cis-undecaprenyl diphosphate
Mass and charge balanced.
Compounds:
- UDP (MNXM1102128; chebi:58223), C9H11N2O12P2, charge -3, SMILES O=C1C=CN([C@@H]2O[C@H](COP(=O)([O-])OP(=O)([O-])[O-])[C@@H](O)[C@H]2O)C(=O)N1
- H(+) (MNXM1; mnx:PROTON), H, charge 1, SMILES [H+]
- alpha-D-galactosyl-(1->3)-N,N'-diacetyl-alpha-D-bacillosaminyl-diphospho-di-trans,octa-cis-undecaprenol (MNXM97555; metacycM:CPD-14295), C71H116N2O16P2, charge -2, SMILES CC(=O)N[C@H]1[C@@H](OP(=O)([O-])OP(=O)([O-])OC/C=C(/C)CC/C=C(/C)CC/C=C(/C)CC/C=C(/C)CC/C=C(/C)CC/C=C(/C)CC/C=C(/C)CC/C=C(\C)CC/C=C(\C)CC/C=C(\C)CCC=C(C)C)O[C@H](C)[C@@H](NC(C)=O)[C@@H]1O[C@H]1O[C@H](CO)[C@H](O)[C@H](O)[C@H]1O
- UDP-alpha-D-galactose (MNXM1104754; chebi:66914), C15H22N2O17P2, charge -2, SMILES O=C1C=CN([C@@H]2O[C@H](COP(=O)([O-])OP(=O)([O-])O[C@H]3O[C@H](CO)[C@H](O)[C@H](O)[C@H]3O)[C@@H](O)[C@H]2O)C(=O)N1
- N,N'-diacetyl-alpha-D-bacillosaminyl-tri-trans,hepta-cis-undecaprenyl diphosphate (MNXM1372583; chebi:68672), C65H106N2O11P2, charge -2, SMILES CC(=O)N[C@H]1[C@@H](OP(=O)([O-])OP(=O)([O-])OC/C=C(/C)CC/C=C(/C)CC/C=C(/C)CC/C=C(/C)CC/C=C(/C)CC/C=C(/C)CC/C=C(/C)CC/C=C(\C)CC/C=C(\C)CC/C=C(\C)CCC=C(C)C)O[C@H](C)[C@@H](NC(C)=O)[C@@H]1O

The same reaction in each source database:
- MetaCyc: UDP-alpha-D-galactose + N,N'-diacetyl-alpha-D-bacillosaminyl-diphospho-tri-trans,hepta-cis-undecaprenol => alpha-D-galactosyl-(1->3)-N,N'-diacetyl-alpha-D-bacillosaminyl-diphospho-di-trans,octa-cis-undecaprenol + UDP + H+
- ModelSEED: UDP-galactose + N,N'-diacetylbacillosaminyl-alpha1-diphospho-di-trans,octa-cis-undecaprenol = UDP + galactosaminyl-alpha1,3-N,N'-diacetylbacillosaminyl-alpha1-diphospho-di-trans,octa-cis-undecaprenol
- ModelSEED: N,N'-diacetylbacillosaminyl-alpha1-diphospho-di-trans,octa-cis-undecaprenol + UDP-D-galactopyranose = UDP + galactosaminyl-alpha1,3-N,N'-diacetylbacillosaminyl-alpha1-diphospho-di-trans,octa-cis-undecaprenol

Names: galactosaminyl-alpha1,3-N,N'-diacetylbacillosaminyl-alpha1-diphospho-di-trans,octa-cis-undecaprenol synthase; RXN-13314.c
EC numbers: 2.4.1; 2.4.1.-
Source identifiers: MetaCyc RXN-13314, ModelSEED rxn23573, ModelSEED rxn41688
MetaNetX MNXR118017
